Nitrazepam
Homo sapiens, Comparative Toxicogenomics Database, MeSH D009567

Nitrazepam results in decreased activity of protein:
- AKR1C1, AKR1C2, AKR1C3, AKR1C4 (PMID 11995921)

Interactions in context:
- CYP3A4 protein affects the reaction [Nitrazepam results in increased activity of CASP3 protein] (PMID 19005028)
- CYP3A4 protein affects the reaction [Nitrazepam results in increased activity of CASP7 protein] (PMID 19005028)
- CYP3A4 protein results in increased metabolism of and results in increased activity of Nitrazepam (PMID 19005028)
- Nitrazepam binds to and results in increased activity of ESR1 protein (PMID 25752796)
